Curated chemical-gene interactions, Comparative Toxicogenomics Database
Organism: Ovis aries

The compound binds to protein:
- PTGS1 (PMID 20669977)

The compound results in decreased activity of protein:
- PTGS2 (PMID 24412305)

Compound: Celecoxib (MeSH D000068579)
